coenzyme B/coenzyme M regeneration V (formate-dependent)

1 reaction in ModelSEED biochemistry, ordered through shared intermediates.

1. unnamed reaction (rxn47799): 2 CO2 + CoM + HTP + 2 Reduced-ferredoxins <=> 2 Formate + CoM-S-S-CoB + 2 Oxidized-ferredoxins. EC 1.8.98.6

Classes: Coenzyme B/Coenzyme M Regeneration; Cofactor, Prosthetic Group, Electron Carrier, and Vitamin Biosynthesis